One subsystem of iBsu1103 (BioModels MODEL2408030002), a genome-scale metabolic model of an unnamed organism: 143 reactions and 63 genes.

- ATP_C10H13N5O13P3 + HCO3 + Aminoimidazole ribotide → ADP_C10H13N5O10P2 + Orthophosphate_HO4P + H+_H + 1 (5 Phospho D ribosyl) 5 amino 4 imidazolecarboxylate in the cytosol. NCAIR synthetase and NCAIR mutase, encoded by MUY_00736 and MUY_00737.
- ATP_C10H13N5O13P3 + L Aspartate + 1 (5 Phospho D ribosyl) 5 amino 4 imidazolecarboxylate → ADP_C10H13N5O10P2 + Orthophosphate_HO4P + 2 H+_H + 1 (5 Phosphoribosyl) 4 (N succinocarboxamide) 5 aminoimidazole in the cytosol. 1-(5-Phosphoribosyl)-5-amino-4-carboxyimidazole:L-aspartate ligase (EC 6.3.2.6), encoded by MUY_00739.
- 1 (5 Phosphoribosyl) 4 (N succinocarboxamide) 5 aminoimidazole ⇌ Fumarate_C4H2O4 + 1 (5' Phosphoribosyl) 5 amino 4 imidazolecarboxamide in the cytosol. 1-(5'-Phosphoribosyl)-5-amino-4-(N-succinocarboxamide)-imidazole (EC 4.3.2.2), encoded by MUY_00738.
- 10 Formyltetrahydrofolate + 1 (5' Phosphoribosyl) 5 amino 4 imidazolecarboxamide ⇌ Tetrahydrofolate_C19H21N7O6 + 1 (5' Phosphoribosyl) 5 formamido 4 imidazolecarboxamide in the cytosol. 10-Formyltetrahydrofolate:5'-phosphoribosyl-5-amino-4- (EC 2.1.2.3), encoded by MUY_00746.
- H2O_H2O + IMP_C10H12N4O8P ⇌ 1 (5' Phosphoribosyl) 5 formamido 4 imidazolecarboxamide in the cytosol. IMP 1,2-hydrolase (decyclizing) (EC 3.5.4.10), encoded by MUY_00746.
- 5,10 Methylenetetrahydrofolate + dUMP_C9H12N2O8P + FADH2_C27H33N9O15P2 ⇌ FAD_C27H31N9O15P2 + Tetrahydrofolate_C19H21N7O6 + dTMP_C10H14N2O8P in the cytosol. 5,10-methylenetetrahydrofolate,FADH2:dUMP C-methyltransferase (EC 2.1.1.148), no gene assigned.
- ATP_C10H13N5O13P3 + dTMP_C10H14N2O8P ⇌ ADP_C10H13N5O10P2 + dTDP_C10H14N2O11P2 in the cytosol. ATP:dTMP phosphotransferase (EC 2.7.4.9), encoded by MUY_00033.
- ATP_C10H13N5O13P3 + CMP_C9H13N3O8P ⇌ ADP_C10H13N5O10P2 + CDP_C9H13N3O11P2 in the cytosol. ATP:CMP phosphotransferase (EC 2.7.4.14), encoded by MUY_02497.
- ATP_C10H13N5O13P3 + Deoxyguanosine_C10H13N5O4 ⇌ ADP_C10H13N5O10P2 + dGMP_C10H13N5O7P in the cytosol. ATP:deoxyguanosine 5'-phosphotransferase (EC 2.7.1.113), encoded by (MUY_00019) or (MUY_00020).
- ATP_C10H13N5O13P3 + IDP_C10H12N4O11P2 ⇌ ADP_C10H13N5O10P2 + ITP_C10H12N4O14P3 in the cytosol. ATP:nucleoside-diphosphate phosphatransferase (EC 2.7.4.6), encoded by MUY_02478.
- ATP_C10H13N5O13P3 + dUDP_C9H12N2O11P2 ⇌ ADP_C10H13N5O10P2 + dUTP_C9H12N2O14P3 in the cytosol. ATP:nucleoside-diphosphate phosphatransferase (EC 2.7.4.6), encoded by MUY_02478.
- ATP_C10H13N5O13P3 + Deoxyuridine_C9H12N2O5 ⇌ ADP_C10H13N5O10P2 + dUMP_C9H12N2O8P in the cytosol. ATP:deoxyuridine 5'-phosphotransferase (EC 2.7.1.21), encoded by MUY_04089.
- ATP_C10H13N5O13P3 + UDP_C9H12N2O12P2 ⇌ ADP_C10H13N5O10P2 + UTP_C9H12N2O15P3 in the cytosol. ATP:nucleoside-diphosphate phosphatransferase (EC 2.7.4.6), encoded by MUY_02478.
- ATP_C10H13N5O13P3 + AMP_C10H13N5O7P ⇌ 2 ADP_C10H13N5O10P2 in the cytosol. ATP:AMP phosphotransferase (EC 2.7.4.3), encoded by MUY_00143.
- ATP_C10H13N5O13P3 + dADP_C10H13N5O9P2 ⇌ ADP_C10H13N5O10P2 + dATP_C10H13N5O12P3 in the cytosol. ATP:nucleoside-diphosphate phosphatransferase (EC 2.7.4.6), encoded by MUY_02478.
- ATP_C10H13N5O13P3 + Deoxyadenosine_C10H13N5O3 ⇌ ADP_C10H13N5O10P2 + dAMP_C10H13N5O6P in the cytosol. ATP:deoxyadenosine 5'-phosphotransferase (EC 2.7.1.76), encoded by (MUY_00019) or (MUY_00020).
- ATP_C10H13N5O13P3 + CDP_C9H13N3O11P2 ⇌ ADP_C10H13N5O10P2 + CTP_C9H13N3O14P3 in the cytosol. ATP:nucleoside-diphosphate phosphatransferase (EC 2.7.4.6), encoded by MUY_02478.
- ATP_C10H13N5O13P3 + dTDP_C10H14N2O11P2 ⇌ ADP_C10H13N5O10P2 + dTTP_C10H14N2O14P3 in the cytosol. ATP:nucleoside-diphosphate phosphatransferase (EC 2.7.4.6), encoded by MUY_02478.
- ATP_C10H13N5O13P3 + UMP_C9H12N2O9P ⇌ ADP_C10H13N5O10P2 + UDP_C9H12N2O12P2 in the cytosol. ATP:nucleoside-phosphate phosphotransferase (EC 2.7.4.4), encoded by MUY_01883.
- ATP_C10H13N5O13P3 + Thymidine_C10H14N2O5 ⇌ ADP_C10H13N5O10P2 + dTMP_C10H14N2O8P in the cytosol. ATP:thymidine 5'-phosphotransferase (EC 2.7.1.21), encoded by MUY_04089.
- ADP_C10H13N5O10P2 + trdrd_C6H9NO2R2S2 → H2O_H2O + dADP_C10H13N5O9P2 + trdox_C6H7NO2R2S2 in the cytosol. Ribonucleotide reductase: ADP (EC 1.17.4.1), encoded by MUY_01983 and MUY_01984 and MUY_01985.
- dATP_C10H13N5O12P3 + GMP_C10H13N5O8P ⇌ GDP_C10H13N5O11P2 + dADP_C10H13N5O9P2 in the cytosol. guanylate kinase (GMP:dATP) (EC 2.7.4.8), encoded by MUY_01799.
- dATP_C10H13N5O12P3 + Cytidine_C9H13N3O5 ⇌ CMP_C9H13N3O8P + dADP_C10H13N5O9P2 in the cytosol. dATP:cytidine 5'-phosphotransferase (EC 2.7.1.48), encoded by MUY_02998.
- GTP_C10H13N5O14P3 + Cytidine_C9H13N3O5 ⇌ GDP_C10H13N5O11P2 + CMP_C9H13N3O8P in the cytosol. GTP:cytidine 5'-phosphotransferase (EC 2.7.1.48), encoded by MUY_02998.
- dUTP_C9H12N2O14P3 + Cytidine_C9H13N3O5 ⇌ CMP_C9H13N3O8P + dUDP_C9H12N2O11P2 in the cytosol. dUTP:cytidine 5'-phosphotransferase (EC 2.7.1.48), encoded by MUY_02998.
- UTP_C9H12N2O15P3 + Cytidine_C9H13N3O5 ⇌ UDP_C9H12N2O12P2 + CMP_C9H13N3O8P in the cytosol. UTP:cytidine 5'-phosphotransferase (EC 2.7.1.48), encoded by MUY_02998.
- ATP_C10H13N5O13P3 + Cytidine_C9H13N3O5 ⇌ ADP_C10H13N5O10P2 + CMP_C9H13N3O8P in the cytosol. ATP:cytidine 5'-phosphotransferase (EC 2.7.1.48), encoded by MUY_02998.
- ATP_C10H13N5O13P3 + Uridine_C9H12N2O6 ⇌ ADP_C10H13N5O10P2 + UMP_C9H12N2O9P in the cytosol. ATP:uridine 5'-phosphotransferase (EC 2.7.1.48), encoded by MUY_02998.
- ATP_C10H13N5O13P3 + dCDP_C9H13N3O10P2 ⇌ ADP_C10H13N5O10P2 + dCTP_C9H13N3O13P3 in the cytosol. ATP:nucleoside-diphosphate phosphatransferase (EC 2.7.4.6), encoded by MUY_02478.
- ATP_C10H13N5O13P3 + dCMP_C9H13N3O7P ⇌ ADP_C10H13N5O10P2 + dCDP_C9H13N3O10P2 in the cytosol. ATP:CMP phosphotransferase (EC 2.7.4.14), encoded by MUY_02497.
- ATP_C10H13N5O13P3 + dAMP_C10H13N5O6P ⇌ ADP_C10H13N5O10P2 + dADP_C10H13N5O9P2 in the cytosol. ATP:AMP phosphotransferase (EC 2.7.4.3), encoded by MUY_00143.
- ATP_C10H13N5O13P3 + dGMP_C10H13N5O7P ⇌ ADP_C10H13N5O10P2 + dGDP_C10H13N5O10P2 in the cytosol. ATP:(d)GMP phosphotransferase (EC 2.7.4.8), encoded by MUY_01799.
- ATP_C10H13N5O13P3 + NH3_H4N + UTP_C9H12N2O15P3 ⇌ ADP_C10H13N5O10P2 + Orthophosphate_HO4P + CTP_C9H13N3O14P3 + 2 H+_H in the cytosol. UTP:ammonia ligase(ADP-forming) (EC 6.3.4.2), encoded by MUY_04100.
- ATP_C10H13N5O13P3 + GMP_C10H13N5O8P ⇌ ADP_C10H13N5O10P2 + GDP_C10H13N5O11P2 in the cytosol. ATP:(d)GMP phosphotransferase (EC 2.7.4.8), encoded by MUY_01799.
- ATP_C10H13N5O13P3 + dGDP_C10H13N5O10P2 ⇌ ADP_C10H13N5O10P2 + dGTP_C10H13N5O13P3 in the cytosol. ATP:nucleoside-diphosphate phosphatransferase (EC 2.7.4.6), encoded by MUY_02478.
- ATP_C10H13N5O13P3 + GDP_C10H13N5O11P2 ⇌ ADP_C10H13N5O10P2 + GTP_C10H13N5O14P3 in the cytosol. ATP:nucleoside-diphosphate phosphatransferase (EC 2.7.4.6), encoded by MUY_02478.
- ATP_C10H13N5O13P3 + dUMP_C9H12N2O8P ⇌ ADP_C10H13N5O10P2 + dUDP_C9H12N2O11P2 in the cytosol. ATP:dTMP phosphotransferase (EC 2.7.4.4), encoded by MUY_00033.
- Uridine_C9H12N2O6 + dUTP_C9H12N2O14P3 ⇌ UMP_C9H12N2O9P + dUDP_C9H12N2O11P2 in the cytosol. dUTP:uridine 5'-phosphotransferase (EC 2.7.1.48), encoded by MUY_02998.
- Uridine_C9H12N2O6 + dCTP_C9H13N3O13P3 ⇌ UMP_C9H12N2O9P + dCDP_C9H13N3O10P2 in the cytosol. dCTP:uridine 5'-phosphotransferase (EC 2.7.1.48), encoded by MUY_02998.
- dCTP_C9H13N3O13P3 + Cytidine_C9H13N3O5 ⇌ CMP_C9H13N3O8P + dCDP_C9H13N3O10P2 in the cytosol. dCTP:cytidine 5'-phosphotransferase (EC 2.7.1.48), encoded by MUY_02998.
- dTTP_C10H14N2O14P3 + Cytidine_C9H13N3O5 ⇌ CMP_C9H13N3O8P + dTDP_C10H14N2O11P2 in the cytosol. dTTP:cytidine 5'-phosphotransferase (EC 2.7.1.48), encoded by MUY_02998.
- ITP_C10H12N4O14P3 + Cytidine_C9H13N3O5 ⇌ CMP_C9H13N3O8P + IDP_C10H12N4O11P2 in the cytosol. ITP:cytidine 5'-phosphotransferase (EC 2.7.1.48), encoded by MUY_02998.
- dGTP_C10H13N5O13P3 + Cytidine_C9H13N3O5 ⇌ CMP_C9H13N3O8P + dGDP_C10H13N5O10P2 in the cytosol. dGTP:cytidine 5'-phosphotransferase (EC 2.7.1.48), encoded by MUY_02998.
- H2O_H2O + CMP_C9H13N3O8P → Orthophosphate_HO4P + H+_H + Cytidine_C9H13N3O5 in the cytosol. Cytidine-5'-monophosphate phosphohydrolase (EC 3.1.3.5), encoded by (MUY_00857) or (MUY_00200).
- Cytidine_C9H13N3O5 + H+_H + H2O_H2O → NH3_H4N + Uridine_C9H12N2O6 in the cytosol. cytidine_deaminase (EC 3.5.4.5), encoded by MUY_02308.
- H2O_H2O + Ureidoglycine_C3H7N3O3 ⇌ NH3_H4N + ( ) Ureidoglycolate in the cytosol. Ureidoglycine aminohydrolase (EC 3.5.3.9), encoded by MUY_03557.
- ATP_C10H13N5O13P3 + NH3_H4N + Xanthosine 5' phosphate ⇌ Pyrophosphate_H2O7P2 + AMP_C10H13N5O7P + H+_H + GMP_C10H13N5O8P in the cytosol. Xanthosine-5'-phosphate:ammonia ligase (AMP-forming) (EC 6.3.4.1), no gene assigned.
- N6 (1,2 Dicarboxyethyl) AMP ⇌ AMP_C10H13N5O7P + Fumarate_C4H2O4 in the cytosol. N6-(1,2-Dicarboxyethyl)AMP AMP-lyase (EC 4.3.2.2), encoded by MUY_00738.
- ATP_C10H13N5O13P3 + GTP_C10H13N5O14P3 ⇌ AMP_C10H13N5O7P + Guanosine_3'_diphosphate 5'_triphosphate_C10H13N5O20P5 in the cytosol. ATP:GTP 3'-pyrophosphotransferase (EC 2.7.6.5), encoded by (MUY_01318) or (MUY_03024).
- H2O_H2O + AMP_C10H13N5O7P → Orthophosphate_HO4P + H+_H + Adenosine_C10H13N5O4 in the cytosol. Adenosine 5'-monophosphate phosphohydrolase (EC 3.1.3.5), encoded by (MUY_00857) or (MUY_00200).
- Orthophosphate_HO4P + H+_H + Adenosine_C10H13N5O4 ⇌ Adenine_C5H5N5 + alpha D Ribose 1 phosphate in the cytosol. Adenosine:orthophosphate ribosyltransferase (EC 2.4.2.1), encoded by (MUY_02564) or (MUY_02342).
- H2O_H2O + H+_H + Adenine_C5H5N5 → NH3_H4N + Hypoxanthine_C5H4N4O in the cytosol. Adenine aminohydrolase (EC 3.5.4.2), encoded by (MUY_01672) or (MUY_00754).
- Orthophosphate_HO4P + H+_H + Deoxyinosine_C10H12N4O4 ⇌ Hypoxanthine_C5H4N4O + 2 Deoxy D ribose 1 phosphate in the cytosol. Deoxyinosine:orthophosphate ribosyltransferase (EC 2.4.2.1), encoded by (MUY_02564) or (MUY_02342).
- Guanine_C5H5N5O + 2 Deoxy D ribose 1 phosphate → Orthophosphate_HO4P + H+_H + Deoxyguanosine_C10H13N5O4 in the cytosol. Deoxyguanosine:orthophosphate ribosyltransferase (EC 2.4.2.1), encoded by (MUY_02564) or (MUY_02342).
- H2O_H2O + dGTP_C10H13N5O13P3 ⇌ H+_H + Deoxyguanosine_C10H13N5O4 + Triphosphate_HO10P3 in the cytosol. dGTP triphosphohydrolase (EC 3.1.5.1), encoded by (MUY_04122) or (MUY_03847).
- H2O_H2O + H+_H + Deoxycytidine_C9H13N3O4 → NH3_H4N + Deoxyuridine_C9H12N2O5 in the cytosol. Deoxycytidine aminohydrolase (EC 3.5.4.5), encoded by MUY_02794.
- Orthophosphate_HO4P + H+_H + Deoxyuridine_C9H12N2O5 ⇌ Uracil_C4H4N2O2 + 2 Deoxy D ribose 1 phosphate in the cytosol. deoxyuridine:orthophosphate 2-deoxy-D-ribosyltransferase (EC 2.4.2.1), encoded by (MUY_02564) or (MUY_02342).
- Orthophosphate_HO4P + H+_H + Deoxyadenosine_C10H13N5O3 ⇌ Adenine_C5H5N5 + 2 Deoxy D ribose 1 phosphate in the cytosol. Deoxyadenosine:orthophosphate ribosyltransferase (EC 2.4.2.1), encoded by (MUY_02564) or (MUY_02342).
- 5 Phospho alpha D ribose 1 diphosphate + Adenine_C5H5N5 → Pyrophosphate_H2O7P2 + AMP_C10H13N5O7P in the cytosol. AMP:pyrophosphate phosphoribosyltransferase (EC 2.4.2.7), encoded by MUY_03025.
- AMP_C10H13N5O7P + H2O_H2O → Adenine_C5H5N5 + D Ribose 5 phosphate in the cytosol. AMP_nucleosidase (EC 3.2.2.4), no gene assigned.
- Orthophosphate_HO4P + H+_H + Uridine_C9H12N2O6 ⇌ Uracil_C4H4N2O2 + alpha D Ribose 1 phosphate in the cytosol. Uridine:orthophosphate ribosyltransferase (EC 2.4.2.3), encoded by MUY_04373.
- Orthophosphate_HO4P + H+_H + Inosine_C10H12N4O5 ⇌ Hypoxanthine_C5H4N4O + alpha D Ribose 1 phosphate in the cytosol. inosine:orthophosphate ribosyltransferase (EC 2.4.2.1), encoded by (MUY_02564) or (MUY_02342).
- 5 Phospho alpha D ribose 1 diphosphate + Hypoxanthine_C5H4N4O → Pyrophosphate_H2O7P2 + IMP_C10H12N4O8P in the cytosol. IMP:pyrophosphate phosphoribosyltransferase (EC 2.4.2.8), encoded by MUY_00074.
- H2O_H2O + NAD+_C21H26N7O14P2 + IMP_C10H12N4O8P ⇌ NADH_C21H27N7O14P2 + H+_H + Xanthosine 5' phosphate in the cytosol. IMP:NAD+ oxidoreductase (EC 1.1.1.205), encoded by MUY_00010.
- H2O_H2O + (S)(+) Allantoin ⇌ H+_H + Allantoate_C4H7N4O4 in the cytosol. Allantoin amidohydrolase (EC 3.5.2.5), encoded by MUY_01174.
- H2O_H2O + 2 H+_H + Allantoate_C4H7N4O4 → CO2_CO2 + NH3_H4N + Ureidoglycine_C3H7N3O3 in the cytosol. allantoate amidinohydrolase (decarboxylating) (EC 3.5.3.9), encoded by MUY_03557.
- NADPH_C21H27N7O17P3 + 2 H+_H + GMP_C10H13N5O8P → NADP+_C21H26N7O17P3 + NH3_H4N + IMP_C10H12N4O8P in the cytosol. NADH:guanosine-5'-phosphate oxidoreductase(deaminating) (EC 1.7.1.7), encoded by MUY_01257.
- GTP_C10H13N5O14P3 + L Aspartate + IMP_C10H12N4O8P → Orthophosphate_HO4P + GDP_C10H13N5O11P2 + 2 H+_H + N6 (1,2 Dicarboxyethyl) AMP in the cytosol. IMP:L-aspartate ligase (GDP-forming) (EC 6.3.4.4), encoded by MUY_04474.
- GDP_C10H13N5O11P2 + trdrd_C6H9NO2R2S2 → H2O_H2O + dGDP_C10H13N5O10P2 + trdox_C6H7NO2R2S2 in the cytosol. Ribonucleotide reductase: GDP (EC 1.17.4.1), encoded by MUY_01983 and MUY_01984 and MUY_01985.
- dGTP_C10H13N5O13P3 + Uridine_C9H12N2O6 ⇌ UMP_C9H12N2O9P + dGDP_C10H13N5O10P2 in the cytosol. dGTP:uridine 5'-phosphotransferase (EC 2.7.1.48), encoded by MUY_02998.
- NAD+_C21H26N7O14P2 + dGTP_C10H13N5O13P3 ⇌ NADP+_C21H26N7O17P3 + dGDP_C10H13N5O10P2 in the cytosol. NAD kinase (dGTP) (EC 2.7.1.23), encoded by MUY_01319.
- NADPH_C21H27N7O17P3 + H+_H + trdox_C6H7NO2R2S2 ⇌ NADP+_C21H26N7O17P3 + trdrd_C6H9NO2R2S2 in the cytosol. TRDR (EC 1.8.1.9), encoded by MUY_03515 and MUY_03862.
- CDP_C9H13N3O11P2 + trdrd_C6H9NO2R2S2 → H2O_H2O + dCDP_C9H13N3O10P2 + trdox_C6H7NO2R2S2 in the cytosol. 2'-Deoxycytidine diphosphate:oxidized-thioredoxin 2'-oxidoreductase (EC 1.17.4.1), encoded by MUY_01983 and MUY_01984 and MUY_01985.
- H2O_H2O + ATP_C10H13N5O13P3 + L Glutamine + 5' Phosphoribosyl N formylglycinamide → ADP_C10H13N5O10P2 + Orthophosphate_HO4P + L Glutamate + H+_H + 2 (Formamido) N1 (5' phosphoribosyl)acetamidine in the cytosol. 5'-Phosphoribosylformylglycinamide:L-glutamine amido-ligase (EC 6.3.5.3), encoded by MUY_00740 and MUY_00741 and MUY_00742.
- H+_H + Orotidine 5' phosphate → CO2_CO2 + UMP_C9H12N2O9P in the cytosol. Orotidine-5'-phosphate carboxy-lyase (EC 4.1.1.23), encoded by MUY_01785.
- H2O_H2O + UMP_C9H12N2O9P → Orthophosphate_HO4P + H+_H + Uridine_C9H12N2O6 in the cytosol. Uridine 5'-monophosphate phosphohydrolase (EC 3.1.3.5), encoded by (MUY_00857) or (MUY_00200).
- Orthophosphate_HO4P + H+_H + Nebularine_C10H12N4O4 ⇌ Purine_C5H4N4 + alpha D Ribose 1 phosphate in the cytosol. Purine nucleoside:orthophosphate ribosyltransferase (EC 2.4.2.1), encoded by (MUY_02342) or (MUY_02564).
- Cytosine_C4H5N3O + alpha D Ribose 1 phosphate → Orthophosphate_HO4P + H+_H + Cytidine_C9H13N3O5 in the cytosol. Cytidine:orthophosphate alpha-D-ribosyltransferase (EC 2.4.2.2), encoded by MUY_04373.
- H2O_H2O + H+_H + dCMP_C9H13N3O7P → NH3_H4N + dUMP_C9H12N2O8P in the cytosol. dCMP aminohydrolase (EC 3.5.4.12), encoded by MUY_02824.
- H2O_H2O + dUMP_C9H12N2O8P → Orthophosphate_HO4P + H+_H + Deoxyuridine_C9H12N2O5 in the cytosol. 5'-nucleotidase (dUMP) (EC 3.1.3.5), no gene assigned.
- H2O_H2O + H+_H + Guanine_C5H5N5O → NH3_H4N + Xanthine_C5H4N4O2 in the cytosol. Guanine aminohydrolase (EC 3.5.4.3), encoded by MUY_01485.
- 5 Phospho alpha D ribose 1 diphosphate + Xanthine_C5H4N4O2 → Pyrophosphate_H2O7P2 + Xanthosine 5' phosphate in the cytosol. XMP:pyrophosphate phosphoribosyltransferase (EC 2.4.2.8), encoded by (MUY_00074) or (MUY_02413).
- H2O_H2O + ATP_C10H13N5O13P3 + L Glutamine + Xanthosine 5' phosphate → Pyrophosphate_H2O7P2 + AMP_C10H13N5O7P + L Glutamate + H+_H + GMP_C10H13N5O8P in the cytosol. Xanthosine-5'-phosphate:L-glutamine amido-ligase (AMP-forming) (EC 6.3.5.2), encoded by MUY_00730.
- H2O_H2O + GMP_C10H13N5O8P → Orthophosphate_HO4P + H+_H + Guanosine_C10H13N5O5 in the cytosol. Guanosine 5'-monophosphate phosphohydrolase (EC 3.1.3.5), encoded by (MUY_00857) or (MUY_00200).
- H+_H + 5 Hydroxy 2 oxo 4 ureido 2,5 dihydro 1H imidazole 5 carboxylate → CO2_CO2 + (R)( ) Allantoin in the cytosol. rxn04457, no gene assigned.
- H+_H + 5 Hydroxy 2 oxo 4 ureido 2,5 dihydro 1H imidazole 5 carboxylate → CO2_CO2 + (S)(+) Allantoin in the cytosol. rxn04456 (EC 4.1.1.-), no gene assigned.
- Adenosine_C10H13N5O4 + H+_H + H2O_H2O → Inosine_C10H12N4O5 + NH3_H4N in the cytosol. Adenosine_deaminase (EC 3.5.4.4), no gene assigned.
- H2O_H2O + Inosine_C10H12N4O5 → Hypoxanthine_C5H4N4O + D Ribose in the cytosol. Inosine_hydrolase (EC 3.2.2.1), encoded by MUY_00783.
- H2O_H2O + Hypoxanthine_C5H4N4O + NAD+_C21H26N7O14P2 → H+_H + NADH_C21H27N7O14P2 + Xanthine_C5H4N4O2 in the cytosol. Hypoxanthine_dehydrogenase, no gene assigned.
- H2O_H2O + Trimetaphosphate_O9P3 ⇌ H+_H + Triphosphate_HO10P3 in the cytosol. Trimetaphosphate hydrolase (EC 3.6.1.2), no gene assigned.
- ATP_C10H13N5O13P3 + H+_H + H2O_H2O → ITP_C10H12N4O14P3 + NH3_H4N in the cytosol. ATP amine hydrolysis spontaneous, no gene assigned.
- ITP_C10H12N4O14P3 + Uridine_C9H12N2O6 ⇌ IDP_C10H12N4O11P2 + UMP_C9H12N2O9P in the cytosol. ITP:uridine 5'-phosphotransferase (EC 2.7.1.48), encoded by MUY_02998.
- UTP_C9H12N2O15P3 + Uridine_C9H12N2O6 ⇌ UDP_C9H12N2O12P2 + UMP_C9H12N2O9P in the cytosol. UTP:uridine 5'-phosphotransferase (EC 2.7.1.48), encoded by MUY_02998.
- UDP_C9H12N2O12P2 + trdrd_C6H9NO2R2S2 → H2O_H2O + dUDP_C9H12N2O11P2 + trdox_C6H7NO2R2S2 in the cytosol. 2'-Deoxyuridine 5'-diphosphate:oxidized-thioredoxin (EC 1.17.4.1), encoded by MUY_01983 and MUY_01984 and MUY_01985.
- H2O_H2O + 3' UMP → Orthophosphate_HO4P + H+_H + Uridine_C9H12N2O6 in the cytosol. Uridine 3'-monophosphate phosphohydrolase (EC 3.1.3.6), encoded by (MUY_00857) or (MUY_00200).
- dATP_C10H13N5O12P3 + H+_H + H2O_H2O → dITP_C10H12N4O13P3 + NH3_H4N in the cytosol. dATP amine hydrolysis spontaneous, no gene assigned.
- GTP_C10H13N5O14P3 + H+_H + H2O_H2O → NH3_H4N + XTP_C10H12N4O15P3 in the cytosol. GTP amine hydrolysis spontaneous, no gene assigned.
- Oxalureate_C3H3N2O4 + Orthophosphate_HO4P → Carbamoyl phosphate_CH3NO5P + D Ribose in the cytosol. oxamate_transcarbamoylase (EC 2.1.3.5), no gene assigned.
- dATP_C10H13N5O12P3 + Uridine_C9H12N2O6 ⇌ UMP_C9H12N2O9P + dADP_C10H13N5O9P2 in the cytosol. dATP:uridine 5'-phosphotransferase (EC 2.7.1.48), encoded by MUY_02998.
- Uridine_C9H12N2O6 + dTTP_C10H14N2O14P3 ⇌ UMP_C9H12N2O9P + dTDP_C10H14N2O11P2 in the cytosol. dTTP:uridine 5'-phosphotransferase (EC 2.7.1.48), encoded by MUY_02998.
- GTP_C10H13N5O14P3 + Uridine_C9H12N2O6 ⇌ GDP_C10H13N5O11P2 + UMP_C9H12N2O9P in the cytosol. GTP:uridine 5'-phosphotransferase (EC 2.7.1.48), encoded by MUY_02998.
- GTP_C10H13N5O14P3 + Uridine_C9H12N2O6 → GDP_C10H13N5O11P2 + H+_H + UMP_C9H12N2O9P in the cytosol. uridine kinase GTPUridine (EC 2.7.1.48), encoded by MUY_02998.
- H2O_H2O + 2',3' Cyclic UMP → 3' UMP in the cytosol. 2',3'-Cyclic UMP 3'-nucleotidohydrolase (EC 3.1.4.16), encoded by MUY_00857.
- H2O_H2O + ADP ribose → AMP_C10H13N5O7P + D Ribose 5 phosphate in the cytosol. ADPribose ribophosphohydrolase (EC 3.6.1.13), encoded by MUY_02578.
- H2O_H2O + dCMP_C9H13N3O7P → Orthophosphate_HO4P + H+_H + Deoxycytidine_C9H13N3O4 in the cytosol. 2'-Deoxycytidine 5'-monophosphate phosphohydrolase (EC 3.1.3.5), encoded by (MUY_00857) or (MUY_00200).
- H2O_H2O + 2',3' Cyclic GMP → Guanosine 3' phosphate in the cytosol. 2',3'-Cyclic GMP 3'-nucleotidohydrolase (EC 3.1.4.16), encoded by MUY_00857.
- H2O_H2O + Guanosine 3' phosphate → Orthophosphate_HO4P + H+_H + Guanosine_C10H13N5O5 in the cytosol. Guanosine 3'-phosphate phosphohydrolase (EC 3.1.3.6), encoded by (MUY_00857) or (MUY_00200).
- H2O_H2O + UDP glucose → D Glucose 1 phosphate + UMP_C9H12N2O9P in the cytosol. UDPglucose pyrophosphohydrolase (EC 3.6.1.8), encoded by MUY_03549.
- H2O_H2O + L Glutamine + 5 Phospho alpha D ribose 1 diphosphate → Pyrophosphate_H2O7P2 + L Glutamate + 5 Phosphoribosylamine in the cytosol. 5-Phosphoribosylamine:pyrophosphate phosphoribosyltransferase (EC 2.4.2.14), encoded by MUY_00743.
- ATP_C10H13N5O13P3 + Glycine_C2H5NO2 + 5 Phosphoribosylamine → ADP_C10H13N5O10P2 + Orthophosphate_HO4P + H+_H + 5' Phosphoribosylglycinamide in the cytosol. 5-Phospho-D-ribosylamine:glycine ligase (ADP-forming) (EC 6.3.4.13), encoded by MUY_00747.
- 10 Formyltetrahydrofolate + 5' Phosphoribosylglycinamide → H+_H + Tetrahydrofolate_C19H21N7O6 + 5' Phosphoribosyl N formylglycinamide in the cytosol. 10-Formyltetrahydrofolate:5'-phosphoribosylglycinamide (EC 2.1.2.2), encoded by MUY_00745.
- H2O_H2O + 3' CMP → Orthophosphate_HO4P + H+_H + Cytidine_C9H13N3O5 in the cytosol. Cytidine 3'-phosphate phosphohydrolase (EC 3.1.3.6), encoded by (MUY_00857) or (MUY_00200).
- H2O_H2O + 2',3' Cyclic CMP → 3' CMP in the cytosol. 2',3'-Cyclic CMP 3'-nucleotidohydrolase (EC 3.1.4.16), encoded by MUY_00857.
- H2O_H2O + UDP D galactose → UMP_C9H12N2O9P + alpha D Galactose 1 phosphate in the cytosol. UDPgalactose pyrophosphohydrolase (EC 3.6.1.45), encoded by MUY_03549.
- H2O_H2O + 3' AMP → Orthophosphate_HO4P + H+_H + Adenosine_C10H13N5O4 in the cytosol. 3'-Adenosine monophosphate phosphohydrolase (EC 3.1.3.6), encoded by (MUY_00857) or (MUY_00200).
- H2O_H2O + UDP glucuronate → UMP_C9H12N2O9P + D Glucuronate 1 phosphate in the cytosol. UDP-D-glucuronate pyrophosphohydrolase (periplasm) (EC 3.6.1.45), encoded by MUY_03549.
- H2O_H2O + dGMP_C10H13N5O7P → Orthophosphate_HO4P + H+_H + Deoxyguanosine_C10H13N5O4 in the cytosol. 2'-Deoxyguanosine 5'-monophosphate phosphohydrolase (EC 3.1.3.5), encoded by (MUY_00857) or (MUY_00200).
- H2O_H2O + dUTP_C9H12N2O14P3 → Pyrophosphate_H2O7P2 + dUMP_C9H12N2O8P in the cytosol. dUTP nucleotidohydrolase (EC 3.6.1.19), encoded by MUY_03122.
- H2O_H2O + UDP N acetyl D galactosamine → UMP_C9H12N2O9P + N Acetyl D galactosamine 1 phosphate in the cytosol. UDP-N-acetyl-D-galactosamine pyrophosphohydrolase (periplasm) (EC 3.6.1.45), encoded by MUY_03549.
- H2O_H2O + Oxygen_O2 + Tyramine_C8H12NO → 4 Hydroxyphenylacetaldehyde + H2O2_H2O2 + NH3_H4N in the cytosol. Tyramineoxygen oxidoreductase deaminating flavin containing periplasm (EC 1.4.3.6), no gene assigned.
- H2O_H2O + dTMP_C10H14N2O8P → Orthophosphate_HO4P + H+_H + Thymidine_C10H14N2O5 in the cytosol. Thymidylate 5'-phosphohydrolase (EC 3.1.3.5), encoded by (MUY_00857) or (MUY_00200).
- H2O_H2O + dAMP_C10H13N5O6P → Orthophosphate_HO4P + H+_H + Deoxyadenosine_C10H13N5O3 in the cytosol. 2'-Deoxyadenosine 5'-monophosphate phosphohydrolase (EC 3.1.3.5), encoded by (MUY_00857) or (MUY_00200).
- H2O_H2O + UDP N acetyl D glucosamine → UMP_C9H12N2O9P + N Acetyl D glucosamine 1 phosphate in the cytosol. UDP-N-acetyl-D-glucosamine pyrophosphohydrolase (periplasm) (EC 3.6.1.45), encoded by MUY_03549.
- H2O_H2O + ATP_C10H13N5O13P3 + L Glutamine + UTP_C9H12N2O15P3 → ADP_C10H13N5O10P2 + Orthophosphate_HO4P + L Glutamate + CTP_C9H13N3O14P3 + 2 H+_H in the cytosol. UTP:ammonia ligase(ADP-forming) (EC 6.3.4.2), encoded by MUY_04100.
- trdrd_C6H9NO2R2S2 + CTP_C9H13N3O14P3 → dCTP_C9H13N3O13P3 + H2O_H2O + trdox_C6H7NO2R2S2 in the cytosol. ribonucleoside-triphosphate reductase (EC 1.17.4.2), encoded by MUY_03957.
- H2O_H2O + 2',3' Cyclic AMP → 3' AMP in the cytosol. 2',3'-Cyclic AMP 3'-nucleotidohydrolase (EC 3.1.4.16), encoded by MUY_00857.
- H2O_H2O + Nicotinate D ribonucleotide → Orthophosphate_HO4P + H+_H + Nicotinate D ribonucleoside in the cytosol. Nicotinate D-ribonucleotide phosphohydrolase (EC 3.1.3.5), encoded by (MUY_00857) or (MUY_00200).
- H2O_H2O + Nicotinamide D ribonucleotide → Orthophosphate_HO4P + H+_H + N Ribosylnicotinamide in the cytosol. Nicotinamide ribonucleotide phosphohydrolase (EC 3.1.3.5), encoded by (MUY_00857) or (MUY_00200).
- H2O_H2O + Xanthosine 5' phosphate → Orthophosphate_HO4P + H+_H + Xanthosine_C10H12N4O6 in the cytosol. Xanthosine 5'-phosphate phosphohydrolase (EC 3.1.3.5), encoded by (MUY_00857) or (MUY_00200).
- H2O_H2O + IMP_C10H12N4O8P → Orthophosphate_HO4P + H+_H + Inosine_C10H12N4O5 in the cytosol. Inosine 5'-monophosphate phosphohydrolase (EC 3.1.3.5), encoded by (MUY_00857) or (MUY_00200).
- ATP_C10H13N5O13P3 + Inosine_C10H12N4O5 → ADP_C10H13N5O10P2 + H+_H + IMP_C10H12N4O8P in the cytosol. insosine_kinase (EC 2.7.1.73), no gene assigned.
- P1,P4_bis(5'_adenosyl) tetraphosphate_C20H28N10O19P4 + H2O_H2O → 2 ADP_C10H13N5O10P2 + 2 H+_H in the cytosol. L_arginine iminohydrolase (EC 3.6.1.41), encoded by MUY_01321.
- H2O_H2O + ATP_C10H13N5O13P3 → ADP_C10H13N5O10P2 + Orthophosphate_HO4P + H+_H in the cytosol. ATP phosphohydrolase (protein-secreting) (EC 3.6.1.3), no gene assigned.
- H2O_H2O + NAD+_C21H26N7O14P2 + Xanthine_C5H4N4O2 → H+_H + NADH_C21H27N7O14P2 + Urate_C5H4N4O3 in the cytosol. xanthine_dehydrogenase (EC 1.1.1.204), no gene assigned.
- 3',5' Cyclic AMP + H2O_H2O → AMP_C10H13N5O7P + H+_H in the cytosol. 3 5 cyclic nucleotide phosphodiesterase (EC 3.1.4.17), no gene assigned.
- Guanine_C5H5N5O + alpha D Ribose 1 phosphate → Orthophosphate_HO4P + H+_H + Guanosine_C10H13N5O5 in the cytosol. guanosine:orthophosphate ribosyltransferase (EC 2.4.2.1), encoded by (MUY_02564) or (MUY_02342).
- trdrd_C6H9NO2R2S2 + GTP_C10H13N5O14P3 → dGTP_C10H13N5O13P3 + H2O_H2O + trdox_C6H7NO2R2S2 in the cytosol. ribonucleoside-triphosphate reductase (EC 1.17.4.2), encoded by MUY_03957.
- trdrd_C6H9NO2R2S2 + ATP_C10H13N5O13P3 → dATP_C10H13N5O12P3 + H2O_H2O + trdox_C6H7NO2R2S2 in the cytosol. ribonucleoside-triphosphate reductase (EC 1.17.4.2), encoded by MUY_03957.
- trdrd_C6H9NO2R2S2 + UTP_C9H12N2O15P3 → dUTP_C9H12N2O14P3 + H2O_H2O + trdox_C6H7NO2R2S2 in the cytosol. ribonucleoside-triphosphate reductase (EC 1.17.4.2), encoded by MUY_03957.
- Uracil_C4H4N2O2 + 5 Phospho alpha D ribose 1 diphosphate → Pyrophosphate_H2O7P2 + UMP_C9H12N2O9P in the cytosol. UMP:pyrophosphate phosphoribosyltransferase (EC 2.4.2.9), encoded by (MUY_01776) or (MUY_04069).
- UDP glucose → H2O_H2O + UDP 4 dehydro 6 deoxy D glucose in the cytosol. UDPglucose 4,6-hydro-lyase (EC 4.2.1.76), encoded by MUY_02250.
- 5 Phospho alpha D ribose 1 diphosphate + Guanine_C5H5N5O → Pyrophosphate_H2O7P2 + GMP_C10H13N5O8P in the cytosol. GMP:pyrophosphate phosphoribosyltransferase (EC 2.4.2.7), encoded by MUY_00074.
- ATP_C10H13N5O13P3 → Pyrophosphate_H2O7P2 + 3',5' Cyclic AMP in the cytosol. ATP pyrophosphate-lyase (cyclizing) (EC 4.6.1.1), encoded by MUY_01316.

Subsystem: Nucleosides and Nucleotides